Peptidoglycan biosynthesis in Escherichia coli (strain K12 / DH10B)

Class: Cell wall biogenesis

Member: Phospho-N-acetylmuramoyl-pentapeptide-transferase, gene mraY (ECDH10B_0069), UniProt B1XC64, EC 2.7.8.13
  UDP-N-acetyl-alpha-D-muramoyl-L-alanyl-gamma-D-glutamyl-meso-2,6-diaminopimeloyl-D-alanyl-D-alanine + di-trans,octa-cis-undecaprenyl phosphate = di-trans,octa-cis-undecaprenyl diphospho-N-acetyl-alpha-D-muramoyl-L-alanyl-D-glutamyl-meso-2,6-diaminopimeloyl-D-alanyl-D-alanine + UMP [RHEA:28386]
  Cofactors: Mg(2+)
  Location: Cell inner membrane; Multi-pass membrane protein
  Evidence for the pathway: by sequence model
Member: Biosynthetic peptidoglycan transglycosylase, gene mtgA (ECDH10B_3382), UniProt B1XHI3, EC 2.4.99.28
  [GlcNAc-(1->4)-Mur2Ac(oyl-L-Ala-gamma-D-Glu-L-Lys-D-Ala-D-Ala)](n)-di-trans,octa-cis-undecaprenyl diphosphate + beta-D-GlcNAc-(1->4)-Mur2Ac(oyl-L-Ala-gamma-D-Glu-L-Lys-D-Ala-D-Ala)-di-trans,octa-cis-undecaprenyl diphosphate = [GlcNAc-(1->4)-Mur2Ac(oyl-L-Ala-gamma-D-Glu-L-Lys-D-Ala-D-Ala)](n+1)-di-trans,octa-cis-undecaprenyl diphosphate + di-trans,octa-cis-undecaprenyl diphosphate + H(+) [RHEA:23708]
  Location: Cell inner membrane; Single-pass membrane protein
  Evidence for the pathway: by sequence model
Member: UDP-N-acetylmuramate--L-alanine ligase, gene murC (ECDH10B_0073), UniProt B1XC68, EC 6.3.2.8
  UDP-N-acetyl-alpha-D-muramate + L-alanine + ATP = UDP-N-acetyl-alpha-D-muramoyl-L-alanine + ADP + phosphate + H(+) [RHEA:23372]
  Location: Cytoplasm
  Function: Cell wall formation.
  Evidence for the pathway: by sequence model
Member: UDP-N-acetylglucosamine--N-acetylmuramyl-(pentapeptide) pyrophosphoryl-undecaprenol N-acetylglucosamine transferase, gene murG (ECDH10B_0072), UniProt B1XC67, EC 2.4.1.227
  di-trans,octa-cis-undecaprenyl diphospho-N-acetyl-alpha-D-muramoyl-L-alanyl-D-glutamyl-meso-2,6-diaminopimeloyl-D-alanyl-D-alanine + UDP-N-acetyl-alpha-D-glucosamine = di-trans,octa-cis-undecaprenyl diphospho-[N-acetyl-alpha-D-glucosaminyl-(1->4)]-N-acetyl-alpha-D-muramoyl-L-alanyl-D-glutamyl-meso-2,6-diaminopimeloyl-D-alanyl-D-alanine + UDP + H(+) [RHEA:31227]
  Location: Cell inner membrane; Peripheral membrane protein; Cytoplasmic side
  Evidence for the pathway: by sequence model
Member: Glutamate racemase, gene murI (ECDH10B_4156), UniProt B1XBX8, EC 5.1.1.3
  L-glutamate = D-glutamate [RHEA:12813]
  Function: Provides the (R)-glutamate required for cell wall biosynthesis.
  Evidence for the pathway: by sequence model
